Targeted Genome Mining—From Compound Discovery to Biosynthetic Pathway Elucidation
Targeted Genome Mining—From Compound Discovery to Biosynthetic Pathway Elucidation. Nils Gummerlich, et al. Microorganisms. 2020 Dec;8(12):2034. PMC7765855, Figure 4

Biosynthetic pathway of pentangumycin; Roman numerals: proposed intermediates; Arabic numerals: intermediates with identified fitting masses after single gene knockouts and overexpression of the regulatory genes; Black pathway: methylation as first biosynthetic step after aromatization; Grey pathway: methylation as last biosynthetic step to complete the formation of pentangumycin (1).

Possible Homo sapiens genes, matched automatically to the figure's text: PNMT, PENK
